G-alpha (12) (guanine nucleotide binding proteins 12 type)
Signalling relations curated in SPIKE. Organism: Homo sapiens.

Family with members: GNA13, GNA12